MNXR206743: reaction in the MetaNetX namespace

Reaction: Delta12-Prostaglandin J2 + glutathione = S-(9-deoxy-delta9,12-PGD2)-glutathione
Mass and charge balanced.

The same reaction in each source database:
- VMH RE3534C: Reduced glutathione + delta12-Prostaglandin J2 => S-(9-deoxy-delta9,12-PGD2)-glutathione
- VMH RE3534M: Reduced glutathione + delta12-Prostaglandin J2 => S-(9-deoxy-delta9,12-PGD2)-glutathione
- VMH RE3534R: Reduced glutathione + delta12-Prostaglandin J2 => S-(9-deoxy-delta9,12-PGD2)-glutathione
